Aortic Aneurysm, Abdominal
Organism: Homo sapiens
Source: DisGeNet, disease

Members (10):
ACE2, AGT, AGTR1, COL3A1, DAB2IP, MMP14, MMP9, NCF1, PTGS2, SOD2